# small Cajal body-specific RNA 15
KEGG ortholog K27158
Symbol: SCARNA15, ACA45

[Functional classification]
  KEGG Orthology (KO) > Brite Hierarchies > Protein families: genetic information processing > Spliceosome
  KEGG Orthology (KO) > Brite Hierarchies > RNA family > Non-coding RNAs
  Spliceosome > Splicing related RNAs
  Non-coding RNAs > Other eukaryotic RNA > Small Cajal body-specific RNA

[Genes in model organisms]
  Homo sapiens (human): 124900224, 124900461, SCARNA15

[References]
  Kiss AM et al. Human box H/ACA pseudouridylation guide RNA machinery. Mol Cell Biol 24:5797-807 (2004) doi:10.1128/MCB.24.13.5797-5807.2004
